1,6-anhydro-N-acetylmuramate degradation in Xanthobacter versatilis

Class: Amino-sugar metabolism

Member: Anhydro-N-acetylmuramic acid kinase, gene anmK (Xaut_4473), UniProt A7INU8, EC 2.7.1.170
  1,6-anhydro-N-acetyl-beta-muramate + ATP + H2O = N-acetyl-D-muramate 6-phosphate + ADP + H(+) [RHEA:24952]
  Evidence for the pathway: by sequence model
